iCN718: MLT transport
Organism: Acinetobacter baumannii AYE
1 reaction.

- ATP C10H12N5O13P3 [cytosol] + H2O [cytosol] + Maltose C12H22O11 [extracellular space] => ADP C10H12N5O10P2 [cytosol] + H+ [cytosol] + Maltose C12H22O11 [cytosol] + Phosphate [cytosol]. Maltose transport via ABC system (EC 3.6.3.19), no gene assigned. Rhea 22134, 22135; MetaNetX MNXR101362.